Possible Homo sapiens genes, matched automatically to the figure's text: ME3, ME1, ME2

Caption: Schematic representation of the biosynthetic pathway of emetine, cephaeline, and related alkaloidal glucosides in P. ipecacuanha. Probable O-methylation steps in ipecac alkaloid biosynthesis are shown. IpeGlu1 has been identified by Ref. . The alkaloidal glucosides having an R-configuration, methylalangiside and 6,7-O,O-dimethylipecoside, both of which have two methoxy groups on the isoquinoline skeleton, have not yet been identified in P. ipecacuanha.
Paper: Three New O-Methyltransferases Are Sufficient for All O-Methylation Reactions of Ipecac Alkaloid Biosynthesis in Root Culture of Psychotria ipecacuanha. Taiji Nomura, et al. J Biol Chem. 2010 Mar 5;285(10):7722-7738. PMC2844217, F1
Pathway figure: Schematic representation of the biosynthetic pathway of emetine, cephaeline, and related alkaloidal glucosides in P
